Published model iMO1056: TCA cycle
Organism: Pseudomonas aeruginosa PAO1
1 reaction and 1 gene.
The model file names no subsystems; reactions are grouped by the subsystem or pathway that their identifiers have in BiGG, VMH, KEGG or MetaCyc, so a group may be only a fragment of its pathway.

1. pyruvate carboxylase (PC), EC 6.4.1.1
   ATP + Bicarbonate + Pyruvate → ADP + H+ + Oxaloacetate + Phosphate  (cytosol)
   Genes: PA1400